MNXR177489: Crotonyl-[acyl-carrier protein] reductase (NADP)

Reaction: NADP(+) (MNXM5) + Butyryl-ACP (MNXM728734) = O-(S-2E-butenoylpantetheine-4'-phosphoryl)-L-serine residue (MNXM728707) + NADPH (MNXM738702)
Not balanced or not checked.
EC numbers: 1.3.1.39 (enoyl-[acyl-carrier-protein] reductase (NADPH, Re-specific))

The same reaction in each source database:
- ModelSEED rxn25638 (Crotonyl-[acyl-carrier protein] reductase (NADP); RXN-9515.c; crotonyl-[acyl-carrier protein] reductase (NADP)): NADPH + H+ + Crotonyl-ACPs = NADP + Butyryl-ACP
